Drug group: Aminoglycoside antibiotic
KEGG drug group DG01447

Class
* Antibacterial

Members
* Streptomycin
* D08531  Streptomycin (INN)
* D01350  Streptomycin sulfate (JP18/USP)  <JP/US>
* D07432  Streptoduocin (BAN)
* Tobramycin
* D00063  Tobramycin (JP18/USP)  <JP/US>
* D02542  Tobramycin sulfate (USP)  <US>
* Gentamicin
* D08013  Gentamicin (BAN)
* D01063  Gentamicin sulfate (JP18/USP)  <JP/US>
* Kanamycin
* C00304  Kanamycin
* D00866  Kanamycin sulfate (USP); Kanamycin monosulfate (JP18)  <JP>
* D03262  Kanamycin sulfate (JP18)  <JP>
* Neomycin
* D08260  Neomycin (INN)
* D01618  Neomycin sulfate (USP); Fradiomycin sulfate (JP18)  <JP/US>
* D05141  Neomycin palmitate (USAN)
* D05142  Neomycin undecylenate (USAN)
* Amikacin
* D02543  Amikacin (USP/INN)
* D00865  Amikacin sulfate (JP18/USP)  <JP/US>
* Netilmicin
* D08268  Netilmicin (INN)
* D00867  Netilmicin sulfate (JAN/USP)
* Sisomicin
* D02544  Sisomicin (USAN/INN)
* D02181  Sisomicin sulfate (JAN/USP)
* Dibekacin
* D07811  Dibekacin (INN)
* D01753  Dibekacin sulfate (JP18)  <JP>
* Ribostamycin
* D08478  Ribostamycin (INN)
* D02209  Ribostamycin sulfate (JP18)
* Isepamicin
* D02545  Isepamicin (USAN/INN)
* D01826  Isepamicin sulfate (JP18)  <JP>
* Arbekacin
* D07462  Arbekacin (INN)
* D01523  Arbekacin sulfate (JP18)  <JP>
* Bekanamycin
* D07497  Bekanamycin (INN)
* D01868  Bekanamycin sulfate (JP18)
* Plazomicin
* D10151  Plazomicin (USAN)
* D10655  Plazomicin sulfate (USAN)  <US>
* Spectinomycin
* D08526  Spectinomycin (INN)
* D00869  Spectinomycin hydrochloride (USP); Spectinomycin hydrochloride hydrate (JP18)  <JP>
* Paromomycin
* D07467  Paromomycin (INN)
* D00868  Paromomycin sulfate (JAN/USP)  <JP/US>
* Framycetin
* D05140  Framycetin (INN)
* D07994  Framycetin sulfate
* Dihydrostreptomycin
* D07840  Dihydrostreptomycin (INN)
* D02512  Dihydrostreptomycin sulfate (USP)
* Micronomicin
* D08219  Micronomicin (DCF)
* D01821  Micronomicin sulfate (JP18)
* Astromicin
* D07470  Astromicin (INN)
* D01881  Astromicin sulfate (JAN/USAN)
* D02322  Apramycin (USAN/INN)
* D03104  Betamicin sulfate (USAN)
* D03190  Butikacin (USAN/INN)
* D05128  Nebramycin (USAN)
* D05425  Pentisomicin (USAN/INN)
* D05629  Propikacin (USAN)
* D06254  Trospectomycin sulfate (USAN)

Comment
* ATC code: J01G
